RNA-seq analysis indicates Chemical carcinogenesis inhibition in M3−/− crypts
Muscarinic receptor M3 contributes to intestinal stem cell maintenance via EphB/ephrin-B signaling. Toshio Takahashi, et al. Life Sci Alliance. 2021 Sep;4(9):e202000962. PMC8321669, SF10

(A) Chemical carcinogenesis (mmu05204) maps derived from Database for Annotation, Visualization, and Integrated Discovery analysis. Green boxes and arrows indicate the genes and interactions in the pathway. +p and −p denote phosphorylation and dephosphorylation, respectively. The genes with red stars are those that were down-regulated in M3−/− crypts. (B) Differential expression patterns of CYP3a25, CYP2c40, CYP2c55, CYP3a11, CYP3a13, and CYP2e1 in M3−/− crypts. Data information: The results of RNA-seq are based on three independent experiments and are presented as mean values ± SD. The statistical significance was calculated with t test (*P < 0.05 and **P < 0.005).Source data are available online for this figure.

Candidate Homo sapiens genes, from OCR of the figure and alias matching: MAP3K14, MAP4K4, MAL, MRTFA, TIRAP, PNMA1, GSTZ1, BSCL2, DDOST, MCF2L, AIR, AIRN, GPT, SLC5A8, CYRIA, SLC26A3, PPIG, CYP17A1, CYP19A1, CYP20A1, CYP21A2, CYP24A1, CYP39A1, TBXAS1, CYP46A1, CYP51A1, CYP1A1, CYP1A2, CYP1B1, CYP11A1, CYP11B1, CYP11B2, CYP2A13, CYP2A6, CYP2A7, CYP2B6, CYP2C18, CYP2C19, CYP2C8, CYP2C9, CYP2D6, CYP2D7, CYP2E1, CYP2F1, CYP2J2, CYP2R1, CYP2S1, CYP2U1, CYP2W1, CYP26A1, CYP26B1, CYP26C1, CYP27A1, CYP27B1, CYP27C1, CYP3A4, CYP3A43, CYP3A5, CYP3A7, CYP4A11, CYP4A22, CYP4B1, CYP4F11, CYP4F12, CYP4F2, CYP4F22, CYP4F3, CYP4F8, CYP4V2, CYP4X1, CYP4Z1, CYP7A1, CYP7B1, CYP8B1, PTGIS, CASP8, CASR, CXADR, PRKAR1A, SPG7, NR1I3, TRIM13, CXADRP1, CDK13, OVOL2, SLC4A11, JAML, COL9A1, COL9A2, COL9A3, COMP, SCN8A, CCNC, CDK8, CDK19, MED1, MED29, MED27, MED4, MED24, MED6, MED7, MED8, MED9, MED10, MED11, MED12, MED12L, MED13, MED13L, MED14, MED15, MED16, MED17, MED18, MED19, MED20, MED21, MED22, MED23, MED25, MED26, MED28, MED30, MED31, SKI, SRC, PPP1R14B, RAB8A, MAP2K1, ME1, PCDHB16, BRD2, PARP9, BED, MYP1, ZNF699, GPI, CBFA2T2, TMED7, LINC01194, AN, SERPINA2, SLC25A10, MUC5AC, ACTG2
